Pathway figure: MEP pathway is essential in Mtb
Paper: The MEP pathway: Promising drug targets in the fight against tuberculosis. Xu Wang, et al. ACS Infect Dis. ;4(3):278-290. PMC6997954, F1

Caption: The MEP pathway is essential in Mtb. The terminal products from IPP and DMAPP include hopanoids which modify membrane properties, menaquinones or vitamin K2 that play essential roles in the respiratory electron transport systems, and polyprenyl phosphates that are crucial for bacterial cell wall biosynthesis. DXP, the product of the first enzymatic reaction in the MEP pathway, is a precursor to vitamins B1 and vitamin B6.
